MNXR154162: Acetyl adenylate CoA ligase AMP-forming

Reaction: Acetyl adenylate (MNXM1092501) + CoA (MNXM727276) = acetyl-CoA (MNXM1104266) + AMP (MNXM728294)
Not balanced or not checked.
Compounds:
- Acetyl adenylate (MNXM1092501; biggM:acadl)
- CoA (MNXM727276; chebi:57287), C21H32N7O16P3S, charge -4, SMILES CC(C)(COP(=O)([O-])OP(=O)([O-])OC[C@H]1O[C@@H](N2C=NC3=C2N=CN=C3N)[C@H](O)[C@@H]1OP(=O)([O-])[O-])[C@@H](O)C(=O)NCCC(=O)NCCS
- acetyl-CoA (MNXM1104266; chebi:57288), C23H34N7O17P3S, charge -4, SMILES CC(=O)SCCNC(=O)CCNC(=O)[C@H](O)C(C)(C)COP(=O)([O-])OP(=O)([O-])OC[C@H]1O[C@@H](N2C=NC3=C2N=CN=C3N)[C@H](O)[C@@H]1OP(=O)([O-])[O-]
- AMP (MNXM728294; chebi:456215), C10H12N5O7P, charge -2, SMILES NC1=NC=NC2=C1N=CN2[C@@H]1O[C@H](COP(=O)([O-])[O-])[C@@H](O)[C@H]1O

The same reaction in each source database:
- BiGG AACLAM (Acetyl adenylate CoA ligase AMP-forming): Acetyl-CoA + AMP C10H12N5O7P = Coenzyme A + Acetyl adenylate
